Organism: Mus musculus

Receptors in cell-cell communication lists:
- Gucy2c (Guanylyl cyclase C): listed by Baccin 2020, Cain 2020, CellChatDB v2, CellTalkDB, ConnectomeDB2025, LIANA mouse consensus, NicheNet v1, OmniPath ligrecextra, Skelly 2018, Yuzwa 2016; GUCA signalling; secreted signaling; inferred from the human pair; stimulation; secreted ligand; curators' verdict: not expressed; PMID 22384056, 10845107, 10601865, 11889121, 1346555, 23269669

Ligand: Guca2a
Protein name: Guanylin